Candidate Homo sapiens genes, from OCR of the figure and alias matching: LAT, ITK, PLCG1, CDC42, MST1

Caption: Signaling cascades required for TCR-mediated integrin activation. Ligation of the TCR activates the proximal tyrosine kinases Lck (not shown) and ZAP-70. These kinases can then activate several pathways known to regulate integrin activation, including the LAT-ITK-PLCγ1 pathway, required for both TCR-mediated calcium flux and activation of the small GTPase of the Ras family, RAP1. Targets of Rap1 (PKD, RAPL, MST1) regulate integrin activation primarily through the appropriate clustering of integrins on the cell surface. ADAP and SKAP55 are both required for TCR-mediated integrin activation and have been shown to affect both cytoskeletal dynamics as well as the localization of RAP1. ADAP and SKAP55 have also been shown to be indirectly linked to active RAP1 through another RAP1 effector, RIAM, which constitutively interacts with SKAP55. Finally, the RHO GTPases RAC1 and CDC42 (while never formally shown to be required for TCR-mediated integrin activation) can be activated by VAV1, leading to cytoskeletal reorganization, possibly through the activation of WAVE2. The integrin scaffolding protein Talin binds to F-actin filaments and also directly to the tail of the integrin β chain and has been shown to control both integrin affinity and clustering. Importantly, several of these proteins (*) are not required for PMA-stimulated integrin activation, suggesting that integrins can be activated independently of proximal TCR-stimulated signaling pathways when stimulated with PMA. Whether WAVE2 regulates cytoskeletal rearrangement leading to integrin activation is the focus of this study.
Paper: WAVE2 Regulates High-Affinity Integrin Binding by Recruiting Vinculin and Talin to the Immunological Synapse . Jeffrey C. Nolz, et al. Mol Cell Biol. 2007 Sep;27(17):5986-6000. PMC1952166, FIG. 1
Pathway figure: Signaling cascades required for TCR-mediated integrin activation
